SOX8 (SRY (sex determining region Y)-box 8)
Signalling relations curated in SPIKE. Organism: Homo sapiens.

Interacts with: SOX9 [PMID 15056615]